Present Status, Challenges, and Prospects of Dihydromyricetin in the Battle against Cancer
Present Status, Challenges, and Prospects of Dihydromyricetin in the Battle against Cancer. Jiajun Wu, et al. Cancers (Basel). 2022 Jul;14(14):3487. PMC9317349, F1

Anticancer mechanisms of dihydromyricetin. DHM regulates MDM2-mediated p53 pathway to trigger apoptosis in exogenous death receptor pathway and inhibits TGF-β-Smad3 signaling, disturbs ROS balance, and promotes apoptosis in endogenous mitochondrial and endoplasmic reticulum pathways. DHM also induces autophagy through the PDGFR/Akt/mTOR pathway, inhibiting cell proliferation. In addition, DHM inhibits miR-21/PTEN/Akt pathway, miR-455/ZEB1/PI3K pathway, TNF-α/P38/MMP pathway, and ERK/NF-κB/Snail pathway, as well as ERK/SP-1/uPA pathway, thereby suppressing cancer cell metastasis and proliferation. Furthermore, DHM can also activate AMPK α/GSK-3β/P21 pathway, leading to cell cycle arrest.

Automatic matches of the figure's words to Homo sapiens gene names (unchecked): MDM2, BAX, NOX4, SMAD3, MTOR, PTEN, STAT3, SP1
Automatic matches of the figure's words to Mus musculus gene names (unchecked): Mdm2, Bax, am, Nox4, Smad3, Tgfbr2, Mtor, Pten, Stat3, Sp1
